Pathway: tetrahydrofolate biosynthesis
Organism: Serratia marcescens

Class: Cofactor biosynthesis

Sub-pathway: 4-aminobenzoate from chorismate
Step 1 of 2: Aminodeoxychorismate synthase component 2, gene pabA, UniProt P06195, EC 2.6.1.85
  chorismate + L-glutamine = 4-amino-4-deoxychorismate + L-glutamate [RHEA:11672]
